An enzyme

Reaction
trimethylamine + H2O + electron-transfer flavoprotein = dimethylamine + formaldehyde + reduced electron-transfer flavoprotein

Reactions in KEGG
Trimethylamine + H2O + Electron-transferring flavoprotein <=> Dimethylamine + Formaldehyde + Reduced electron-transferring flavoprotein (R02511)

Substrates
trimethylamine; H2O; electron-transfer flavoprotein

Products
dimethylamine; formaldehyde; reduced electron-transfer flavoprotein

Pathways
Methane metabolism (map00680)
Metabolic pathways (map01100)
Microbial metabolism in diverse environments (map01120)

This enzyme is trimethylamine dehydrogenase.
EC 1.5.8.2
Class: Oxidoreductases > Acting on the CH-NH group of donors > With a flavin or flavoprotein as acceptor
Systematic name: trimethylamine:electron-transfer flavoprotein oxidoreductase (demethylating)

Comment
A number of alkyl-substituted derivatives of trimethylamine can also act as electron donors; phenazine methosulfate and 2,6-dichloroindophenol can act as electron acceptors. Contains FAD and a [4Fe-4S] cluster.

Orthologs
dimethylamine/trimethylamine dehydrogenase (dmd-tmd, K00317)

History
EC 1.5.8.2 created 1976 as EC 1.5.99.7, transferred 2002 to EC 1.5.8.2

References
Colby J and Zatman LJ. The purification and properties of a bacterial trimethylamine dehydrogenase. Biochem J 121:9P-10P (1971) PMID:5116569
Steenkamp DJ and Singer TP. Participation of the iron-sulphur cluster and of the covalently bound coenzyme of trimethylamine dehydrogenase in catalysis. Biochem J 169:361-9 (1978) PMID:204297
Huang L et al. The reaction of trimethylamine dehydrogenase with electron transferring flavoprotein. J Biol Chem 270:23958-65 (1995) PMID:7592591
Jones M et al. Electron transfer and conformational change in complexes of trimethylamine dehydrogenase and electron transferring flavoprotein. J Biol Chem 277:8457-65 (2002) PMID:11756429
Scrutton NS and Sutcliffe MJ. Trimethylamine dehydrogenase and electron transferring flavoprotein. Subcell Biochem 35:145-81 (2000) PMID:11192721
